GDP-L-fucose + G00015 <=> GDP + Core fucose
KEGG reaction R05988

Equation
GDP-L-fucose + G00015 <=> GDP + Core fucose

Pathways
N-Glycan biosynthesis (map00510)
Various types of N-glycan biosynthesis (map00513)
Metabolic pathways (map01100)

Modules
N-glycan biosynthesis, complex type (M00075)

Enzymes
glycoprotein 6-alpha-L-fucosyltransferase (EC 2.4.1.68)

Orthologs
glycoprotein 6-alpha-L-fucosyltransferase (FUT8, K00717): human FUT8

Cross-references
RHEA: 12988
